Theofibrate (USAN)
KEGG drug D06102
Also called: Etofylline clofibrate (INN); Duolip (TN)

## Properties
Formula: C19H21ClN4O5
Exact mass: 420.1200
Mol weight: 420.84

## Efficacy
Antihyperlipidemic, Triglyceride synthesis inhibitor, Peroxisome proliferator-activated receptor (PPAR) alpha agonist

## Targets
NR1C1 (PPARA)

## Pathways of the targets
PPAR signaling pathway (hsa03320)
Glucagon signaling pathway (hsa04922)

## Interactions
Drug interaction

## Class
Hypolipidemic agent
DG01946  Hypolipidemic agent
DG01733  PPAR alpha agonist
DG01547  Fibrate

## Classification
Drug groups > Hypolipidemic agent > DG01946  Hypolipidemic agent > DG01733  PPAR alpha agonist > DG01547  Fibrate
Target-based classification of drugs > Nuclear receptors > Thyroid hormone like receptors > Peroxisome proliferator-activated receptor (PPAR) > NR1C1 (PPARA)

## Comment
Clofibrate derivative

## Cross-references
CAS: 54504-70-0
PubChem: 47207760
LigandBox: D06102
NIKKAJI: J13.081H
